Curated chemical-gene interactions, Comparative Toxicogenomics Database
Organism: Oryctolagus cuniculus

Effects on cell and tissue processes:
- the compound results in decreased respiratory electron transport chain, in Kidney Tubules, Proximal, Cells, Cultured, Mitochondria (PMID 25926417)

Compound: N,N,N',N'-tetramethyl-4,4'-methylenedianiline (MeSH C035472)
